One subsystem of OptFlux repository model iBP722, a genome-scale metabolic model of an organism that the file does not name: 88 reactions and 80 genes.
The model file names no subsystems; reactions are grouped by the subsystem or pathway that their identifiers have in BiGG, VMH, KEGG or MetaCyc, so a group may be only a fragment of its pathway.

reaction | equation | compartment | EC | gene rule | PMID
O-Phospho-4-hydroxy-L-threonine:2-oxoglutarate aminotransferase | 2-Oxoglutarate + O-Phospho-4-hydroxy-L-threonine ⇌ L-Glutamate + 2-Oxo-3-hydroxy-4-phosphobutanoate | cytosol | 2.6.1.52 | Asuc_0922 | -
7,8-dihydropteroate:L-glutamate ligase (ADP-forming) | L-Glutamate + ATP + Dihydropteroate → Dihydrofolate + ADP + Orthophosphate | cytosol | 6.3.2.17 | Asuc_1382 | -
5,6,7,8-tetrahydrofolate:NADP+ oxidoreductase | NADPH + Dihydrofolate + H+ → Tetrahydrofolate + NADP+ | cytosol | 1.5.1.3 | Asuc_0714 | -
D-ribulose 5-phosphate formate-lyase (L-3,4-dihydroxybutan-2-one 4-phosphate-forming) | D-Ribulose 5-phosphate → L-3,4-Dihydroxybutan-2-one 4-phosphate + Formate | cytosol | 4.1.99.12 | Asuc_0177 or Asuc_0488 | -
5-amino-6-(D-ribitylamino)uracil butanedionetransferase | 5-Amino-6-(1-D-ribitylamino)uracil + L-3,4-Dihydroxybutan-2-one 4-phosphate → 2 H2O + Orthophosphate + 6,7-Dimethyl-8-(D-ribityl)lumazine | cytosol | 2.5.1.78 | Asuc_1488 | -
6,7-Dimethyl-8-(1-D-ribityl)lumazine:6,7-dimethyl-8-(1-D-ribityl)lumazine 2,3-butanediyltransferase | 2 6,7-Dimethyl-8-(D-ribityl)lumazine → Riboflavin + 5-Amino-6-(1-D-ribitylamino)uracil | cytosol | 2.5.1.9 | Asuc_1175 | -
5-amino-6-(5-phospho-D-ribitylamino)uracil phosphohydrolase | H2O + 5-Amino-6-(5'-phospho-D-ribitylamino)uracil ⇌ Orthophosphate + 5-Amino-6-(1-D-ribitylamino)uracil | cytosol | 3.1.3.-, 3.1.3.104 | - | -
ATP:riboflavin 5'-phosphotransferase | Riboflavin + ATP → ADP + FMN | cytosol | 2.7.1.26 | Asuc_1877 | -
ATP:FMN adenylyltransferase | FMN + ATP → Diphosphate + FAD | cytosol | 2.7.7.2 | Asuc_1877 | -
1-Deoxy-D-xylulose-5-phosphate isomeroreductase | NADP+ + 2-C-Methyl-D-erythritol 4-phosphate ⇌ 1-Deoxy-D-xylulose 5-phosphate + NADPH + H+ | cytosol | 1.1.1.267 | Asuc_0657 | -
CTP: 2-C-Methyl-D-erythritol 4-phosphate cytidylyltransferase | 2-C-Methyl-D-erythritol 4-phosphate + CTP ⇌ Diphosphate + 4-(Cytidine 5'-diphospho)-2-C-methyl-D-erythritol | cytosol | 2.7.7.60 | Asuc_2032 | -
ATP:4-(Cytidine 5'-diphospho)-2-C-methyl-D-erythritol 2-phosphotransferase | 4-(Cytidine 5'-diphospho)-2-C-methyl-D-erythritol + ATP → ADP + 2-Phospho-4-(cytidine 5'-diphospho)-2-C-methyl-D-erythritol | cytosol | 2.7.1.148 | Asuc_1751 | -
2-Phospho-4-(cytidine 5'-diphospho)-2-C-methyl-D-erythritol CMP-lyase (cyclizing) | 2-Phospho-4-(cytidine 5'-diphospho)-2-C-methyl-D-erythritol ⇌ 2-C-Methyl-D-erythritol 2,4-cyclodiphosphate + CMP | cytosol | 4.6.1.12 | Asuc_2031 | -
NAD+ phosphohydrolase | H2O + NAD+ → AMP + Nicotinamide D-ribonucleotide | cytosol | 3.6.1.22 | Asuc_1981 | -
ATP:nicotinamide-nucleotide adenylyltransferase | Nicotinamide D-ribonucleotide + ATP → Diphosphate + NAD+ | cytosol | 2.7.7.1 | Asuc_0487 | -
ATP:NAD+ 2'-phosphotransferase | ATP + NAD+ → ADP + NADP+ | cytosol | 2.7.1.23 | Asuc_0885 | -
chorismate hydroxymutase | Chorismate ⇌ Isochorismate | cytosol | 5.4.4.2 | Asuc_0784 | -
2-succinyl-5-enolpyruvyl-6-hydroxy-3-cyclohexene-1-carboxylate synthase | 2-Oxoglutarate + Isochorismate ⇌ 2-Succinyl-5-enolpyruvyl-6-hydroxy-3-cyclohexene-1-carboxylate + CO2 | cytosol | 2.2.1.9 | Asuc_0785 | -
2-succinyl-6-hydroxy-2,4-cyclohexadiene-1-carboxylate synthase | 2-Succinyl-5-enolpyruvyl-6-hydroxy-3-cyclohexene-1-carboxylate → (1R,6R)-6-Hydroxy-2-succinylcyclohexa-2,4-diene-1-carboxylate + Pyruvate | cytosol | 4.2.99.20 | Asuc_0652 | -
(1R,6R)-6-hydroxy-2-succinylcyclohexa-2,4-diene-1-carboxylate hydrolyase (2-succinylbenzoate-forming) | (1R,6R)-6-Hydroxy-2-succinylcyclohexa-2,4-diene-1-carboxylate → 2-Succinylbenzoate + H2O | cytosol | 4.2.1.113 | Asuc_0649 | -
O-Succinylbenzoate:CoA ligase (AMP-forming) | 2-Succinylbenzoate + ATP + CoA → AMP + Diphosphate + 2-Succinylbenzoyl-CoA | cytosol | 6.2.1.26 | Asuc_0964 | -
4-(2-carboxyphenyl)-4-oxobutanoyl-CoA dehydratase (cyclizing) | 2-Succinylbenzoyl-CoA → 1,4-Dihydroxy-2-naphthoyl-CoA + H2O | cytosol | 4.1.3.36 | Asuc_0650 | -
1,4-dihydroxy-2-naphthoyl-CoA hydrolase | 1,4-Dihydroxy-2-naphthoyl-CoA + H2O → 1,4-Dihydroxy-2-naphthoate + CoA | cytosol | 3.1.2.28 | Asuc_1561 | -
all-trans-polyprenyl diphosphate:1,4-dihydroxy-2-naphthoate polyprenyltransferase | all-trans-Octaprenyl diphosphate + 1,4-Dihydroxy-2-naphthoate → Diphosphate + 2-Demethylmenaquinone + CO2 | cytosol | 2.5.1.74 | Asuc_0515 | -
S-adenosyl-L-methione:demethylmenaquinone methyltransferase | 2-Demethylmenaquinone + S-Adenosyl-L-methionine → Menaquinone + S-Adenosyl-L-homocysteine | cytosol | 2.1.1.163 | Asuc_0007 | -
S-adenosyl-L-methionine:uroporphyrin-III C-methyltransferase | Uroporphyrinogen III + 2 S-Adenosyl-L-methionine ⇌ 2 S-Adenosyl-L-homocysteine + Precorrin 2 | cytosol | 2.1.1.107 | Asuc_1691 | -
S-Adenosyl-L-methionine:uroporphyrin-III C-methyltransferase | Precorrin 2 + NAD+ ⇌ NADH + Sirohydrochlorin + H+ | cytosol | 1.3.1.76 | Asuc_1691 | -
S-Adenosyl-L-methionine:uroporphyrin-III C-methyltransferase | Siroheme + 2 H+ ⇌ Sirohydrochlorin + Fe2+ | cytosol | 4.99.1.4 | Asuc_1691 | -
protoheme ferro-lyase (protoporphyrin-forming) | Protoporphyrin + Fe2+ ⇌ 2 H+ + Heme | cytosol | 4.99.1.1 | Asuc_1562 | -
1-Deoxy-D-xylulose-5-phosphate pyruvate-lyase (carboxylating) | D-Glyceraldehyde 3-phosphate + Pyruvate → 1-Deoxy-D-xylulose 5-phosphate + CO2 | cytosol | 2.2.1.7 | Asuc_0170 or Asuc_1372 | -
glutaryl-[acp]-methyl-ester:malonyl-[acyl-carrier protein] C-acyltransferase (decarboxylating) | Glutaryl-[acp] methyl ester + Malonyl-[acyl-carrier protein] → Acyl-carrier protein + CO2 + 3-Ketopimeloyl-[acp] methyl ester | cytosol | 2.3.1.41 | Asuc_0888 | -
3-hydroxypimeloyl-[acp]-methyl-ester:NADP+ oxidoreductase | NADPH + 3-Ketopimeloyl-[acp] methyl ester + H+ ⇌ 3-Hydroxypimeloyl-[acp] methyl ester + NADP+ | cytosol | 1.1.1.100 | Asuc_1624 or Asuc_2001 | -
3-hydroxypimeloyl-[acp]-methyl-ester hydro-lyase | 3-Hydroxypimeloyl-[acp] methyl ester → H2O + Enoylpimeloyl-[acp] methyl ester | cytosol | 4.2.1.59 | (Asuc_1443 or Asuc_1895) or Asuc_1926 | -
ATP:pyridoxal 5'-phosphotransferase | Pyridoxamine + ATP → Pyridoxamine phosphate + ADP | cytosol | 2.7.1.35 | Asuc_1126 | -
Pyridoxamine-5'-phosphate:oxygen oxidoreductase (deaminating) | Pyridoxamine phosphate + Oxygen + H2O → NH4+ + Pyridoxal phosphate + Hydrogen peroxide | cytosol | 1.4.3.5 | Asuc_0247 | -
pyridoxal-5'-phosphate phosphohydrolase | Pyridoxal phosphate + H2O ⇌ Pyridoxal + Orthophosphate | cytosol | 3.1.3.74 | Asuc_1260 | -
ATP:pyridoxal 5'-phosphotransferase | Pyridoxal + ATP → Pyridoxal phosphate + ADP | cytosol | 2.7.1.35 | Asuc_1126 | -
S-Formylglutathione hydrolase | S-Formylglutathione + H2O → Glutathione + Formate | cytosol | 3.1.2.12 | Asuc_0066 | -
glutathione:NADP+ oxidoreductase | 2 Glutathione + NADP+ ⇌ NADPH + Glutathione disulfide + H+ | cytosol | 1.8.1.7 | Asuc_2024 | -
deamido-NAD+:ammonia ligase (AMP-forming) | NH4+ + Deamino-NAD+ + ATP → AMP + Diphosphate + NAD+ | cytosol | 6.3.1.5 | Asuc_0640 | -
ATP:lipoate adenylyltransferase | Lipoate + ATP → Diphosphate + Lipoyl-AMP | cytosol | 2.7.7.63 | Asuc_0554 | -
Lipoyl-AMP + Apoprotein <=> Protein N6-(lipoyl)lysine + AMP | Lipoyl-AMP + Apoprotein → Protein N6-(lipoyl)lysine + AMP | cytosol | 2.7.7.63 | Asuc_0554 | -
7,8-Diaminononanoate:carbon-dioxide cyclo-ligase | CO2 + ATP + 7,8-Diaminononanoate → Dethiobiotin + ADP + Orthophosphate | cytosol | 6.3.3.3 | Asuc_1117 | -
4-amino-4-deoxychorismate pyruvate-lyase | 4-Amino-4-deoxychorismate → 4-Aminobenzoate + Pyruvate | cytosol | 4.1.3.38 | Asuc_1868 | -
2-amino-4-hydroxy-6-hydroxymethyl-7,8-dihydropteridine-diphosphate:4-aminobenzoate 2-amino-4-hydroxydihydropteridine-6-methenyltransferase | 2-Amino-7,8-dihydro-4-hydroxy-6-(diphosphooxymethyl)pteridine + 4-Aminobenzoate → Diphosphate + Dihydropteroate | cytosol | 2.5.1.15 | Asuc_1423 | -
GTP 8,9-lyase (cyclic pyranopterin monophosphate-forming) | GTP ⇌ Diphosphate + cyclic pyranopterin phosphate | cytosol | 4.1.99.18 | Asuc_1677 | -
Molybdopterin synthase | H2O + cyclic pyranopterin phosphate + 2 MoaD Protein with thiocarboxylate → 2 MoaD Protein with carboxylate + Molybdopterin | cytosol | 2.8.1.12 | Asuc_1674 | -
ATP:molybdopterin adenylyltransferase | ATP + Molybdopterin → Adenylated molybdopterin + Diphosphate | cytosol | 2.7.7.75 | Asuc_1891 | -
Molybdopterin synthase sulfurylase | MoaD Protein with carboxylate + ATP → Diphosphate + MoaD Protein with bound AMP | cytosol | 2.7.7.80 | Asuc_1377 | -
ATP:4-methyl-5-(2-hydroxyethyl)-thiazole 2-phosphotransferase | 5-(2-Hydroxyethyl)-4-methylthiazole + ATP → 4-Methyl-5-(2-phosphoethyl)-thiazole + ADP | cytosol | 2.7.1.50 | Asuc_1506 | -
2-methyl-4-amino-5-hydroxymethylpyrimidine-diphosphate:4-methyl-5-(2-phosphoethyl)-thiazole 2-methyl-4-aminopyridine-5-methenyltransferase | 4-Methyl-5-(2-phosphoethyl)-thiazole + 2-Methyl-4-amino-5-hydroxymethylpyrimidine diphosphate ⇌ Diphosphate + Thiamin monophosphate | cytosol | 2.5.1.3 | Asuc_1508 | -
ATP:thiamin-phosphate phosphotransferase | ATP + Thiamin monophosphate → Thiamin diphosphate + ADP | cytosol | 2.7.4.16 | Asuc_1486 | -
ATP:thiamine phosphotransferase | ATP + Thiamin ⇌ ADP + Thiamin monophosphate | cytosol | 2.7.1.89 | - | -
GTP 7,8-8,9-dihydrolase | GTP + H2O → 7,8-Dihydroneopterin 3'-triphosphate + Formate | cytosol | 3.5.4.16 | Asuc_1068 or Asuc_1295 | -
7,8-Dihydroneopterin 3'-triphosphate + H2O <=> Dihydroneopterin phosphate + Diphosphate | 7,8-Dihydroneopterin 3'-triphosphate + H2O → Diphosphate + Dihydroneopterin phosphate | cytosol | 3.6.1.- | Asuc_1804 | -
7,8-dihydroneopterin 3'-triphosphate acetaldehyde-lyase (6-carboxy-5,6,7,8-tetrahydropterin and triphosphate-forming) | 7,8-Dihydroneopterin 3'-triphosphate + H2O → Triphosphate + 6-Carboxy-5,6,7,8-tetrahydropterin + Acetaldehyde | cytosol | 4.1.2.50 | Asuc_2018 | -
6-carboxy-5,6,7,8-tetrahydropterin ammonia-lyase | 6-Carboxy-5,6,7,8-tetrahydropterin → NH4+ + 7-Carboxy-7-carbaguanine | cytosol | 4.3.99.3 | Asuc_2019 | -
7-carboxy-7-carbaguanine:ammonia ligase (ADP-forming) | NH4+ + 7-Carboxy-7-carbaguanine + ATP → ADP + H2O + Orthophosphate + 7-Cyano-7-carbaguanine | cytosol | 6.3.4.20 | Asuc_2017 | -
ATP:GTP 3'-diphosphotransferase | GTP + ATP → AMP + Guanosine 3'-diphosphate 5'-triphosphate | cytosol | 2.7.6.5 | Asuc_0191 | -
GTP 7,8-8,9-dihydrolase (diphosphate-forming) | GTP + 3 H2O → Diphosphate + 2,5-Diamino-6-(5-phospho-D-ribosylamino)pyrimidin-4(3H)-one + Formate | cytosol | 3.5.4.25 | Asuc_1502 | -
2,5-Diamino-6-hydroxy-4-(5-phosphoribosylamino)-pyrimidine 2-aminohydrolase | H2O + 2,5-Diamino-6-(5-phospho-D-ribosylamino)pyrimidin-4(3H)-one → NH4+ + 5-Amino-6-(5'-phosphoribosylamino)uracil | cytosol | 3.5.4.26 | Asuc_1368 | -
5-amino-6-(5-phosphoribitylamino)uracil:NADP+ 1'-oxidoreductase | NADP+ + 5-Amino-6-(5'-phospho-D-ribitylamino)uracil ⇌ NADPH + 5-Amino-6-(5'-phosphoribosylamino)uracil + H+ | cytosol | 1.1.1.193 | Asuc_1368 | -
ATP:pantothenate 4'-phosphotransferase | Pantothenate + ATP → ADP + D-4'-Phosphopantothenate | cytosol | 2.7.1.33 | Asuc_0095 | -
(R)-4'-Phosphopantothenate:L-cysteine ligase | CTP + L-Cysteine + D-4'-Phosphopantothenate → Diphosphate + (R)-4'-Phosphopantothenoyl-L-cysteine + CMP | cytosol | 6.3.2.5 | Asuc_0012 | -
N-[(R)-4'-Phosphopantothenoyl]-L-cysteine carboxy-lyase | (R)-4'-Phosphopantothenoyl-L-cysteine → Pantetheine 4'-phosphate + CO2 | cytosol | 4.1.1.36 | Asuc_0012 | -
ATP:pantetheine-4'-phosphate adenylyltransferase | Pantetheine 4'-phosphate + ATP → Diphosphate + Dephospho-CoA | cytosol | 2.7.7.3 | Asuc_0675 | -
ATP:dephospho-CoA 3'-phosphotransferase | Dephospho-CoA + ATP → ADP + CoA | cytosol | 2.7.1.24 | Asuc_0609 | -
ATP:3'-dephospho-CoA 5-triphospho-alpha-D-ribosyltransferase | Dephospho-CoA + ATP → 2'-(5-Triphosphoribosyl)-3'-dephospho-CoA + Adenine | cytosol | 2.4.2.52 | Asuc_1198 | -
ATP:N-ribosylnicotinamide 5'-phosphotransferase | Nicotinamide-beta-riboside + ATP → Nicotinamide D-ribonucleotide + ADP | cytosol | 2.7.1.22 | Asuc_0487 | -
ATP:4-amino-5-hydroxymethyl-2-methylpyrimidine 5-phosphotransferase | ATP + 4-Amino-5-hydroxymethyl-2-methylpyrimidine → ADP + 4-Amino-2-methyl-5-phosphomethylpyrimidine | cytosol | 2.7.1.49 | Asuc_1507 | -
ATP:4-amino-2-methyl-5-phosphomethylpyrimidine phosphotransferase | ATP + 4-Amino-2-methyl-5-phosphomethylpyrimidine → ADP + 2-Methyl-4-amino-5-hydroxymethylpyrimidine diphosphate | cytosol | 2.7.4.7 | Asuc_1507 | -
(S)-4-Amino-5-oxopentanoate 4,5-aminomutase | (S)-4-Amino-5-oxopentanoate → 5-Aminolevulinate | cytosol | 5.4.3.8 | Asuc_1761 | -
5-aminolevulinate hydro-lyase (adding 5-aminolevulinate and cyclizing | 2 5-Aminolevulinate → 2 H2O + Porphobilinogen | cytosol | 4.2.1.24 | Asuc_0667 | -
porphobilinogen:(4-[2-carboxyethyl]-3-[carboxymethyl]pyrrol-2-yl)methyltransferase (hydrolysing) | H2O + 4 Porphobilinogen → 4 NH4+ + Hydroxymethylbilane | cytosol | 2.5.1.61 | Asuc_0356 | -
Hydroxymethylbilane hydro-lyase(cyclizing) | Hydroxymethylbilane ⇌ Uroporphyrinogen III + H2O | cytosol | 4.2.1.75 | Asuc_0355 | -
Uroporphyrinogen-III carboxy-lyase | Uroporphyrinogen III → Coproporphyrinogen III + 4 CO2 | cytosol | 4.1.1.37 | Asuc_1982 | -
coproporphyrinogen-III:S-adenosyl-L-methionine oxidoreductase(decarboxylating) | 2 S-Adenosyl-L-methionine + Coproporphyrinogen III ⇌ Protoporphyrinogen IX + 2 L-Methionine + 2 5'-Deoxyadenosine + 2 CO2 | cytosol | 1.3.99.22 | Asuc_1871 or Asuc_0382 | -
Dimethylallyl diphosphate + NAD+ + H2O <=> 1-Hydroxy-2-methyl-2-butenyl 4-diphosphate + NADH + H+ | NADH + H+ + 1-Hydroxy-2-methyl-2-butenyl 4-diphosphate → Dimethylallyl diphosphate + H2O + NAD+ | cytosol | 1.17.1.2 | Asuc_1874 | -
Dimethylallyl-diphosphate:isopentenyl-diphosphate dimethylallyltranstransferase | Isopentenyl diphosphate + Dimethylallyl diphosphate → Geranyl diphosphate + Diphosphate | cytosol | 2.5.1.1 | Asuc_1373 | -
Geranyl-diphosphate:isopentenyl-diphosphate geranyltrans-transferase | Isopentenyl diphosphate + Geranyl diphosphate → Diphosphate + trans,trans-Farnesyl diphosphate | cytosol | 2.5.1.10 | Asuc_1373 | -
(2E,6E)-farnesyl-diphosphate:isopentenyl-diphosphate farnesyltranstransferase (adding 5 isopentenyl units) | 5 Isopentenyl diphosphate + trans,trans-Farnesyl diphosphate → 5 Diphosphate + all-trans-Octaprenyl diphosphate | cytosol | 2.5.1.90 | Asuc_0916 | -
(2E,6E)-farnesyl-diphosphate:isopentenyl-diphosphate cistransferase (adding 8 isopentenyl units) | 8 Isopentenyl diphosphate + trans,trans-Farnesyl diphosphate → 8 Diphosphate + di-trans,poly-cis-Undecaprenyl diphosphate | cytosol | 2.5.1.31 | Asuc_1967 | -
isopentenyl-diphosphate:NAD+ oxidoreductase | NADH + H+ + 1-Hydroxy-2-methyl-2-butenyl 4-diphosphate → Isopentenyl diphosphate + H2O + NAD+ | cytosol | 1.17.1.2 | Asuc_1874 | -
2-amino-4-hydroxy-6-(D-erythro-1,2,3-trihydroxypropyl)-7,8-dihydropteridine glycolaldehyde-lyase | 2-Amino-4-hydroxy-6-(D-erythro-1,2,3-trihydroxypropyl)-7,8-dihydropteridine ⇌ Glycolaldehyde + 2-Amino-4-hydroxy-6-hydroxymethyl-7,8-dihydropteridine | cytosol | 4.1.2.25 | Asuc_1884 | -
ATP:2-amino-4-hydroxy-6-hydroxymethyl-7,8-dihydropteridine 6'-pyrophosphotransferase | 2-Amino-4-hydroxy-6-hydroxymethyl-7,8-dihydropteridine + ATP → 2-Amino-7,8-dihydro-4-hydroxy-6-(diphosphooxymethyl)pteridine + AMP | cytosol | 2.7.6.3 | Asuc_1732 | -
5-phospho-alpha-D-ribose 1-diphosphate:nicotinate ligase (ADP, diphosphate-forming) | H2O + ATP + H+ + Nicotinate + 5-Phospho-alpha-D-ribose 1-diphosphate → Diphosphate + ADP + Orthophosphate + Nicotinate D-ribonucleotide | cytosol | 6.3.4.21 | Asuc_0639 | -
ATP:pyridoxine 5'-phosphotransferase | Pyridoxine + ATP ⇌ Pyridoxine phosphate + ADP | cytosol | 2.7.1.35 | Asuc_1126 | -
Pyridoxine 5-phosphate:oxygen oxidoreductase | Pyridoxine phosphate + Oxygen → Pyridoxal phosphate + Hydrogen peroxide | cytosol | 1.4.3.5 | Asuc_0247 | -

Subsystem: Cofactor and Prosthetic Group Biosynthesis